Type: synthetic organic

Targets:
1. carbonic anhydrase 1 [CA1] (inhibitor, inhibition; pKi 7.5; human; PMID 23965175)
2. carbonic anhydrase 12 [CA12] (inhibitor, inhibition; pKi 8.5; human; PMID 23965175)
3. carbonic anhydrase 7 [CA7] (inhibitor, inhibition; pKi 6.9; human; PMID 23965175)
4. RNA binding motif protein 39 [RBM39] (binding; human; molecular glue degrader)

Ligand: indisulam